Paper: PMC3104123
Pathway figure: Two-step scheme for metabolically engineering a cell surface with complementary chemical properties to bind to a custom-designed tissue engineering scaffold, as described in more detail in panels (b) and (c)
